phosphatidylglycerol biosynthesis II (non-plastidic) (PWY4FS-8)

Organism: Pseudomonas aeruginosa PAO1
Source: PAMDB

Proteins
Phosphatidate cytidylyltransferase (cdsA, PA3651); probable phosphatidate cytidylyltransferase (PA2536); Lipopolysaccharide export system protein lptA (lptA, PA0005); Glycerol-3-phosphate acyltransferase (plsB, PA3673); Phosphate acyltransferase (plsX, PA2969); conserved hypothetical protein (PA0581); Glycerol-3-phosphate dehydrogenase [NAD(P)+] (gpsA, PA1614); CDP-diacylglycerol--glycerol-3-phosphate 3-phosphatidyltransferase (pgsA, PA2584); Phosphatidylglycerophosphatase A (pgpA, PA4050)

Metabolites
H2O; phosphate; CMP; dihydroxyacetone+phosphate; sn-glycerol+3-phosphate; coenzyme+A; H+; CTP; diphosphate